Network: 5-Oxoproline metabolism
KEGG network element N00899, Homo sapiens
Type: Reference

Definition:
5-Oxoproline -- OPLAH -> Glu

Steps:
1. 5-Oxoproline is converted or moved to Glu (L-Glutamate) by OPLAH.

Metabolites:
5-Oxoproline (C01879)
L-Glutamate (C00025)

Genes:
OPLAH; 5-oxoprolinase, ATP-hydrolysing (GeneID 26873)

Network maps:
Glutathione biosynthesis (nt06026)

Pathways:
Glutathione metabolism (hsa00480)
